Phosphatidylcholine biosynthesis in Paracoccidioides brasiliensis (strain Pb03)

Class: Phospholipid metabolism

Member: Phosphatidylethanolamine N-methyltransferase, gene CHO2, UniProt C0RZV6, EC 2.1.1.17
  a 1,2-diacyl-sn-glycero-3-phosphoethanolamine + S-adenosyl-L-methionine = a 1,2-diacyl-sn-glycero-3-phospho-N-methylethanolamine + S-adenosyl-L-homocysteine + H(+) [RHEA:11164]
  Location: Endoplasmic reticulum membrane; Multi-pass membrane protein
  Evidence for the pathway: by sequence model
